hypothetical protein (PA1221)

Organism: Pseudomonas aeruginosa PAO1
Location: Cytoplasmic
General function: metabolic process
Specific function: catalytic activity